VAT1: pathway-derived functional interactions
Reactome functional interaction network. Organism: Homo sapiens.

VAT1 is acted on by [catalysis] TP53, TP63, TP73.